Reaction: H2O + Ampicillin <-> 6-Aminopenicillanate + 2-Amino-2-phenylacetate (SABIO-RK)

Escherichia coli: penicillin amidase (EC 3.5.1.11).
  Ampicillin + H2O => 2-Amino-2-phenylacetate + 6-Aminopenicillanate; rate law Michaelis-Menten; pH 7.5, 25 °C; kcat/Km(Ampicillin) 2200 M^-1 s^-1, kcat 11 s^-1, Km(Ampicillin) 0.0052 M